Reaction: Phenanthrene-4-carboxylate + Oxygen + NADH + H+ <=> cis-3,4-Phenanthrenedihydrodiol-4-carboxylate + NAD+
KEGG reaction R09165

## Equation
Phenanthrene-4-carboxylate + Oxygen + NADH + H+ <=> cis-3,4-Phenanthrenedihydrodiol-4-carboxylate + NAD+

## Compounds
* NAD+ (C00003, C21H28N7O14P2)
* NADH (C00004, C21H29N7O14P2)
* Oxygen (C00007, O2)
* H+ (C00080, H)
* Phenanthrene-4-carboxylate (C18253, C15H10O2)
* cis-3,4-Phenanthrenedihydrodiol-4-carboxylate (C18256, C15H12O4)

## Substrate-product pairs
* NAD+ / NADH (RC00001)
* Phenanthrene-4-carboxylate / cis-3,4-Phenanthrenedihydrodiol-4-carboxylate (RC02456)

## Pathways
* Polycyclic aromatic hydrocarbon degradation (map00624)
* Microbial metabolism in diverse environments (map01120)

## Enzymes
* (EC 1.14.12.-)

## Comment
* phenanthrene-4-carboxylate dioxygenase
